L-threonine biosynthesis in Buchnera aphidicola subsp. Acyrthosiphon pisum (strain Tuc7)

Class: Amino-acid biosynthesis

Sub-pathway: L-threonine from L-aspartate
Step 4 of 5: Homoserine kinase, gene thrB (BUAPTUC7_192), UniProt B8D797, EC 2.7.1.39
  L-homoserine + ATP = O-phospho-L-homoserine + ADP + H(+) [RHEA:13985]
  Location: Cytoplasm
  Function: Catalyzes the ATP-dependent phosphorylation of L-homoserine to L-homoserine phosphate.
  Evidence for the pathway: by sequence model
